Network: Mutation-inactivated CDKN1B to p27-cell cycle G1/S
KEGG network element N00316, Homo sapiens
Type: Variant

Definition
CDKN1B* // (CCNE+CDK2) -> RB1 // E2F

Steps
1) CDKN1B* has lost its interaction with (CCNE+CDK2) ((CCNE1, CCNE2)+CDK2).
2) (CCNE+CDK2) acts upstream of RB1.
3) RB1 has lost its interaction with E2F (E2F1, E2F2, E2F3).

Variants
- 1027v3 (CDKN1B*)  CDKN1B mutation

Genes
- CDKN1B; cyclin dependent kinase inhibitor 1B (GeneID 1027)
- CCNE1; cyclin E1 (GeneID 898)
- CCNE2; cyclin E2 (GeneID 9134)
- CDK2; cyclin dependent kinase 2 (GeneID 1017)
- RB1; RB transcriptional corepressor 1 (GeneID 5925)
- E2F1; E2F transcription factor 1 (GeneID 1869)
- E2F2; E2F transcription factor 2 (GeneID 1870)
- E2F3; E2F transcription factor 3 (GeneID 1871)

Network maps
- Cushing syndrome (nt06360)

Pathways
- Cushing syndrome (hsa04934)

Diseases
- Cushing syndrome (H01431)
- Pituitary adenomas (H01102)

References
- Fukuoka H and Takahashi Y. The role of genetic and epigenetic changes in pituitary tumorigenesis. Neurol Med Chir (Tokyo) 54 Suppl 3:943-57 (2014) doi:10.2176/nmc.suppl.2014-3
- Molatore S et al. A novel germline CDKN1B mutation causing multiple endocrine tumors: clinical, genetic and functional characterization. Hum Mutat 31:E1825-35 (2010) doi:10.1002/humu.21354
- Melmed S. Pathogenesis of pituitary tumors. Nat Rev Endocrinol 7:257-66 (2011) doi:10.1038/nrendo.2011.40
